Relations between molecules in a Homo sapiens pathway from PathBank.
These relations were computed from reaction records, so a cited paper may support only one of the underlying steps.

- Each of F13A1, F13B changes the state of FGA, FGB, FGG.
- vitamin K epoxide is consumed under control of GGCX; VKORC1 [PMID 23928358, 29581108].
- vitamin K epoxide is used to produce phylloquinone.
- Each of GGCX, VKORC1 controls production of phylloquinone.
- Found in complexes with one another: FGA, FGB, FGG [PMID 19296670].
- Found in complexes with one another: F13A1, F13B [PMID 12524220, 14681455, 27363989].
- Found in complexes with one another: F3, F7 [PMID 7662667, 12787023].
- Found in complexes with one another: F8, F9.

Genes (11): F13A1, F13B, F3, F7, F8, F9, FGA, FGB, FGG, GGCX, VKORC1
Small molecules (2): phylloquinone; vitamin K epoxide

Pathway: Dicoumarol Action Pathway